Relations of Homo sapiens 3-Mercapto-lactic acid in Recon X, through Pathway Commons
These relations were computed from reaction records, so a cited paper may support only one of the underlying steps.

3-Mercapto-lactic acid is produced from 3-mercaptopyruvate [PMID 7054184].
3-Mercapto-lactic acid is used to produce 3-mercaptolactate-cysteine disulfide [PMID 6945862]; 3-mercaptopyruvate [PMID 7054184].
3-Mercapto-lactic acid reacts with L-cysteine [PMID 6945862].